Irf2 (MGI:MGI:96591)
Organism: Mus musculus
Type: Gene Ontology causal activity model

Activities:
1. DNA-binding transcription factor activity, enabled by Irf2 [mutant phenotype: PMID 28970238]
   input: Tlr3 [PMID 28970238]
   part of: regulation of transcription by RNA polymerase II [PMID 28970238]

2. activity of Irf2 [sequence orthology: PMID 28970238]
   is causally upstream of or within toll-like receptor 3 signaling pathway [sequence orthology: PMID 28970238]
Other statements:
- DNA-binding transcription factor activity
- Irf2
- Tlr3
- regulation of transcription by RNA polymerase II

Gene products: Irf2, Tlr3